srb10
Schizosaccharomyces pombe, Gene Ontology annotations (PomBase)

Regulator gene: SPAC23H4.17c, mediator complex cyclin-dependent protein kinase subunit Srb10

Targets (2):
- fkh2 (SPBC16G5.15c), DNA-binding forkhead transcription factor Fkh2: target of cyclin-dependent protein serine/threonine kinase activity, direct assay, PMID 22451489
- rpb1 (SPBC28F2.12), DNA-directed RNA polymerase II subunit Rpb1: target of RNA polymerase II CTD heptapeptide repeat S2 kinase activity, author statement, PMID 26219431; target of RNA polymerase II CTD heptapeptide repeat S5 kinase activity, author statement, PMID 26219431
